NUDT12: innate immunity interactions
Curated in InnateDB. Organism: Homo sapiens.

BLMH interacts with NUDT12 (physical association). two hybrid, PMID 25416956